Reaction: 2 NADH (MNXM10) + L-histidine (MNXM1107769) + 3 H(+) (MNXM1) = L-histidinol (MNXM1281) + 2 NAD(+) (MNXM8) + H2O (WATER)
Mass and charge balanced.

The same reaction in each source database:
- BiGG: 4 H+ + L-Histidine + 2 Nicotinamide adenine dinucleotide - reduced = H2O H2O + L-Histidinol + 2 Nicotinamide adenine dinucleotide
- BiGG: 3 H+ + L-Histidine + 2 Nicotinamide adenine dinucleotide - reduced = H2O H2O + L-Histidinol + 2 Nicotinamide adenine dinucleotide
- KEGG: L-Histidinol + 2 NAD+ + H2O <=> L-Histidine + 2 NADH + 2 H+
- MetaCyc: histidinol + 2 NAD+ + H2O => L-histidine + 2 NADH + 3 H+
- Rhea: L-histidinol + 2 NAD(+) + H2O = L-histidine + 2 NADH + 3 H(+)
- SABIO-RK: 2 NAD+ + H2O + L-Histidinol = 2 NADH + 2 H+ + L-Histidine
- ModelSEED: H2O + 2 NAD + L-Histidinol = 2 NADH + 3 H+ + L-Histidine
- ModelSEED: H2O + 2 NAD + L-Histidinol = 2 NADH + 3 H+ + Histidine
- VMH: Water + 2 Nicotinamide adenine dinucleotide + L-Histidinol => 3 h + 2 Nicotinamide adenine dinucleotide - reduced + L-histidine

Names: Histidinol dehydrogenase, cytosol; Histidinol dehydrogenase, chloroplast; Histidinol dehydrogenase; L-histidinol:NAD+ oxidoreductase; L-Histidinol:NAD+ oxidoreductase; L-histidinol dehydrogenase; R01158; histidinol dehydrogenase; RXN-8001.d; Histidinol Dehydrogenase; JM_Cre_389
EC numbers: 1.1.1.23 (histidinol dehydrogenase)
Source identifiers: BiGG HDH, BiGG HDHh, BiGG HISTD, KEGG R01158, MetaCyc RXN-8001, Rhea 20641, SABIO-RK 1398, ModelSEED rxn00859, ModelSEED rxn28381, ModelSEED rxn34001, VMH HISTD
MetaNetX MNXR100587
